Source: MetaCyc pathway diagram

Processes:
1. UDP-α-D-glucose + crocetin => UDP + β-D-glucosyl crocetin
   catalysed by: crocetin glucosyltransferase; UGTCs2; UDP-glucose:crocetin 8,8'-glucosyltransferase
2. β-D-glucosyl crocetin + UDP-α-D-glucose => bis(β-D-glucosyl) crocetin + UDP
   catalysed by: UGTCs2; crocetin glucosyltransferase; UDP-glucose:crocetin 8,8'-glucosyltransferase
3. bis(β-D-glucosyl) crocetin + UDP-α-D-glucose => H+ + β-D-gentiobiosyl β-D-glucosyl crocetin + UDP
   catalysed by: crocetin glucosyl ester glucosyltransferase
4. β-D-glucosyl crocetin + UDP-α-D-glucose => H+ + UDP + β-D-gentiobiosyl crocetin
   catalysed by: crocetin glucosyl ester glucosyltransferase
5. β-D-gentiobiosyl crocetin + UDP-α-D-glucose => UDP + β-D-gentiobiosyl β-D-glucosyl crocetin
   catalysed by: UGTCs2; crocetin glucosyltransferase
6. β-D-gentiobiosyl β-D-glucosyl crocetin + UDP-α-D-glucose => H+ + UDP + crocin
   catalysed by: crocetin glucosyl ester glucosyltransferase

The pathway described above is: crocetin esters biosynthesis

Identifier: PWY-5398
